iLJ478: Glucan Metabolism
Organism: Thermotoga maritima MSB8
5 reactions and 6 genes.

1. Glucan hydrolysis by beta-1,4- and beta-1,3 glucosidase
   Beta-1,3/1,4-glucan (Barley, n=1500, Glc beta1->3,4 Glc) + 309 H2O -> 180 Beta-1,3/1,4-glucan (Barley, n=4, Glc beta1->3,4 Glc) + 130 Beta-1,3/1,4-glucan (Barley, n=6, Glc beta1->3,4 Glc)  (extracellular space)
   Genes: TM1525 or TM0305
   MetaNetX MNXR100273

2. Glucan hydrolysis by beta-1,4- and beta-1,3 glucosidase
   Beta-1,3/1,4-glucan (Barley, n=1500, Glc beta1->3,4 Glc) + 374 H2O -> 375 Beta-1,3/1,4-glucan (Barley, n=4, Glc beta1->3,4 Glc)  (extracellular space)
   Genes: TM0305 or TM1525
   MetaNetX MNXR100274

3. Glucan hydrolysis by beta-1,4- and beta-1,3 glucosidase
   Beta-1,3/1,4-glucan (Barley, n=4, Glc beta1->3,4 Glc) + 3 H2O -> 4 D-Glucose  (cytosol)
   Genes: TM0024 or (TM0025 or TM0076) or TM1524
   MetaNetX MNXR100270

4. Glucan hydrolysis by beta-1,4- and beta-1,3 glucosidase
   Beta-1,3/1,4-glucan (Barley, n=1500, Glc beta1->3,4 Glc) + 249 H2O -> 250 Beta-1,3/1,4-glucan (Barley, n=6, Glc beta1->3,4 Glc)  (extracellular space)
   Genes: TM0305 or TM1525
   MetaNetX MNXR100272

5. Glucan hydrolysis by beta-1,4- and beta-1,3 glucosidase
   Beta-1,3/1,4-glucan (Barley, n=6, Glc beta1->3,4 Glc) + 5 H2O -> 6 D-Glucose  (cytosol)
   Genes: TM1524 or (TM0025 or TM0076) or TM0024
   MetaNetX MNXR100271

Genes: TM1525, TM0305, TM0024, TM0025, TM0076, TM1524